KLHDC3 (kelch domain containing 3)
Signalling relations curated in SPIKE. Organism: Homo sapiens.

- Interacts with: SYVN1 (IP) [PMID 16713569]; DLG3 (Y2H) [PMID 17145710, 17353931]